Curated chemical-gene interactions, Comparative Toxicogenomics Database
Organism: Homo sapiens

Interactions in context:
- the compound inhibits the reaction [Morphine inhibits the reaction [TNF protein results in increased expression of CNR1 mRNA]] (PMID 22258905)
- the compound inhibits the reaction [Morphine inhibits the reaction [TNF protein results in increased expression of CXCL8 mRNA]] (PMID 24068670)
- the compound inhibits the reaction [Methadone results in increased expression of IL4 mRNA] (PMID 23965172)
- the compound inhibits the reaction [Morphine results in increased expression of IL4 mRNA] (PMID 23965172)
- the compound inhibits the reaction [Morphine inhibits the reaction [TNF protein results in increased degradation of NFKBIA protein]] (PMID 24068670)
- the compound inhibits the reaction [Morphine results in increased expression of NFKBIA mRNA] (PMID 22258905)
- the compound binds to and results in decreased activity of OPRM1 protein (PMID 22258905)
- the compound inhibits the reaction [Morphine results in increased expression of USP15 mRNA] (PMID 24068670)

Compound: CTAP octapeptide (MeSH C529311)
